i antigen and I antigen biosynthesis
Source: HumanCyc, through Pathway Commons. Organism: Homo sapiens.
Genes (6): B3GNT2, B4GALT1, B4GALT2, B4GALT3, GCNT2, GCNT3
Small molecules (6): N-acetyl-beta-D-glucosaminide; N-acetyl-beta-D-glucosaminyl-1,3-beta-D-galactosyl-1,4-N-acetyl-D-glucosaminyl group; UDP(3-); UDP-N-acetyl-alpha-D-glucosamine(2-); UDP-alpha-D-galactose(2-); beta-D-galactosyl-(1->4)-N-acetyl-beta-D-glucosaminyl group
These relations were computed from reaction records, so a cited paper may support only one of the underlying steps.

Binary relations derived from the pathway's reactions:
- B3GNT2 catalyses a step that precedes the step catalysed by B4GALT1 [PMID 1903938, 3094506, 3144273, 9405390, 9405606, 9435216 and 9 more].
- B4GALT1 catalyses a step that precedes the step catalysed by B3GNT2 [PMID 1903938, 3094506, 3144273, 9405390, 9405606, 9435216 and 11 more]; GCNT2 [PMID 8449405, 11739194, 12763019]; GCNT3 [PMID 9915862, 12763019].
- B4GALT2 catalyses a step that precedes the step catalysed by B3GNT2 [PMID 9405390, 9892646, 35508452].
- B4GALT3 catalyses a step that precedes the step catalysed by B3GNT2 [PMID 9405390, 9892646].
- GCNT2 catalyses a step that precedes the step catalysed by B4GALT1 [PMID 8449405, 11739194, 12763019].
- GCNT3 catalyses a step that precedes the step catalysed by B4GALT1 [PMID 1903938, 3094506, 3144273, 9405390, 9435216, 9915862 and 3 more].
- beta-D-galactosyl-(1->4)-N-acetyl-beta-D-glucosaminyl group is consumed under control of B3GNT2 [PMID 9892646].
- N-acetyl-beta-D-glucosaminyl-1,3-beta-D-galactosyl-1,4-N-acetyl-D-glucosaminyl group is consumed under control of B4GALT1 [PMID 12763019].
- UDP-N-acetyl-alpha-D-glucosamine(2-) is consumed under control of B3GNT2 [PMID 9405606, 9417100, 9892646, 10747980, 11042166, 11283017 and 9 more]; GCNT2 [PMID 8449405, 11739194]; GCNT3 [PMID 1329093, 9915862, 9988682, 10753916, 35508452].
- N-acetyl-beta-D-glucosaminide is consumed under control of B4GALT1 [PMID 12763019]; B4GALT2, B4GALT3 [PMID 9405390].
- UDP-alpha-D-galactose(2-) is consumed under control of B4GALT1 [PMID 806951, 1714903, 9597550, 9857011, 10935626, 11419947 and 7 more]; B4GALT2, B4GALT3 [PMID 1714903, 9405390, 9597550, 11588157, 11901181, 15939404 and 1 more].
- beta-D-galactosyl-(1->4)-N-acetyl-beta-D-glucosaminyl group is used to produce N-acetyl-beta-D-glucosaminyl-1,3-beta-D-galactosyl-1,4-N-acetyl-D-glucosaminyl group, UDP(3-).
- N-acetyl-beta-D-glucosaminyl-1,3-beta-D-galactosyl-1,4-N-acetyl-D-glucosaminyl group is used to produce UDP(3-).
- UDP-N-acetyl-alpha-D-glucosamine(2-) is used to produce N-acetyl-beta-D-glucosaminyl-1,3-beta-D-galactosyl-1,4-N-acetyl-D-glucosaminyl group; UDP(3-) [PMID 1329093, 1702225, 1827260, 3740419, 4337336, 5063602 and 87 more].
- N-acetyl-beta-D-glucosaminide is used to produce UDP(3-), beta-D-galactosyl-(1->4)-N-acetyl-beta-D-glucosaminyl group.
- UDP-alpha-D-galactose(2-) is used to produce beta-D-galactosyl-(1->4)-N-acetyl-beta-D-glucosaminyl group; UDP(3-) [PMID 806951, 1714903, 2333095, 6156677, 7072193, 8631849 and 31 more].
- B3GNT2 controls production of N-acetyl-beta-D-glucosaminyl-1,3-beta-D-galactosyl-1,4-N-acetyl-D-glucosaminyl group [PMID 9892646]; UDP(3-) [PMID 9405606, 9417100, 9892646, 10747980, 11042166, 11283017 and 9 more].
- B4GALT1 controls production of beta-D-galactosyl-(1->4)-N-acetyl-beta-D-glucosaminyl group [PMID 12763019]; UDP(3-) [PMID 806951, 1714903, 1903938, 3094506, 3144273, 9405390 and 13 more].
- Each of B4GALT2, B4GALT3 controls production of beta-D-galactosyl-(1->4)-N-acetyl-beta-D-glucosaminyl group [PMID 9405390]; UDP(3-) [PMID 1714903, 9405390, 9597550, 11588157, 11901181, 17021253].
- GCNT2 controls production of UDP(3-) [PMID 8449405, 11739194].
- GCNT3 controls production of UDP(3-) [PMID 1329093, 9915862, 9988682, 10753916, 35508452].
- beta-D-galactosyl-(1->4)-N-acetyl-beta-D-glucosaminyl group reacts with UDP-N-acetyl-alpha-D-glucosamine(2-).
- N-acetyl-beta-D-glucosaminyl-1,3-beta-D-galactosyl-1,4-N-acetyl-D-glucosaminyl group reacts with UDP-N-acetyl-alpha-D-glucosamine(2-), UDP-alpha-D-galactose(2-).
- N-acetyl-beta-D-glucosaminide reacts with UDP-alpha-D-galactose(2-).